p-Aminohippuric Acid
Rattus norvegicus, Comparative Toxicogenomics Database, MeSH D010130

Interactions in context:
- [COL2A1 protein co-treated with Freund's Adjuvant] results in decreased abundance of p-Aminohippuric Acid (PMID 24709313)
- p-Aminohippuric Acid inhibits the reaction [SLC22A6 protein results in increased uptake of ochratoxin A] (PMID 10336520)
- perfluorohexanoic acid inhibits the reaction [SLC22A6 protein results in increased import of p-Aminohippuric Acid] (PMID 19915082)
- perfluoro-n-heptanoic acid inhibits the reaction [SLC22A6 protein results in increased import of p-Aminohippuric Acid] (PMID 19915082)
- perfluorooctanoic acid inhibits the reaction [SLC22A6 protein results in increased import of p-Aminohippuric Acid] (PMID 19915082)
- SLC22A6 protein results in increased import of p-Aminohippuric Acid (PMID 19915082)
- p-Aminohippuric Acid inhibits the reaction [SLC22A8 protein results in increased uptake of Cimetidine] (PMID 15319347)
- SLC22A8 protein results in increased uptake of p-Aminohippuric Acid (PMID 10224140)
- p-Aminohippuric Acid inhibits the reaction [SLCO1A1 protein results in increased uptake of perfluorooctanoic acid] (PMID 19616083)

Effects on cell and tissue processes:
- [[Gentamicins affects xenobiotic export from cell] which affects renal tubular secretion] which affects the secretion of p-Aminohippuric Acid, in Kidney, Urine (PMID 29460972)
